1-hexadecanoylglycerol + (9Z)-octadecenoyl-CoA = 1-(9Z-octadecenoyl)-3-hexadecanoylglycerol + CoA
Rhea reaction RHEA:77563

Left side:
- 1-hexadecanoylglycerol [1-monopalmitoylglycerol]: CHEBI:69081; formula C19H38O4, charge 0; SMILES CCCCCCCCCCCCCCCC(=O)OCC(O)CO
- (9Z)-octadecenoyl-CoA [oleoyl-CoA(4−)]: CHEBI:57387; formula C39H64N7O17P3S, charge -4; SMILES CCCCCCCC/C=C\CCCCCCCC(=O)SCCNC(=O)CCNC(=O)[C@H](O)C(C)(C)COP(=O)([O-])OP(=O)([O-])OC[C@H]1O[C@@H](n2cnc3c(N)ncnc32)[C@H](O)[C@@H]1OP(=O)([O-])[O-]
Right side:
- 1-(9Z-octadecenoyl)-3-hexadecanoylglycerol [1-oleoyl-3-palmitoylglycerol]: CHEBI:75869; formula C37H70O5, charge 0; SMILES CCCCCCCC/C=C\CCCCCCCC(=O)OCC(O)COC(=O)CCCCCCCCCCCCCCC
- CoA [coenzyme A(4−)]: CHEBI:57287; formula C21H32N7O16P3S, charge -4; SMILES CC(C)(COP(=O)([O-])OP(=O)([O-])OC[C@H]1O[C@@H](n2cnc3c(N)ncnc32)[C@H](O)[C@@H]1OP(=O)([O-])[O-])[C@@H](O)C(=O)NCCC(=O)NCCS
Reaction SMILES (left to right): CCCCCCCCCCCCCCCC(=O)OCC(O)CO.CCCCCCCC/C=C\CCCCCCCC(=O)SCCNC(=O)CCNC(=O)[C@H](O)C(C)(C)COP(=O)([O-])OP(=O)([O-])OC[C@H]1O[C@@H](N2C=NC3=C2N=CN=C3N)[C@H](O)[C@@H]1OP(=O)([O-])[O-]>>CCCCCCCC/C=C\CCCCCCCC(=O)OCC(O)COC(=O)CCCCCCCCCCCCCCC.CC(C)(COP(=O)([O-])OP(=O)([O-])OC[C@H]1O[C@@H](N2C=NC3=C2N=CN=C3N)[C@H](O)[C@@H]1OP(=O)([O-])[O-])[C@@H](O)C(=O)NCCC(=O)NCCS
Status: approved, chemically balanced.
Specific form of: a 1-acylglycerol + an acyl-CoA = a 1,3-diacylglycerol + CoA (RHEA:77571)

Enzymes curated in Swiss-Prot (5 proteins, 3 organisms):
- Mus musculus (Mouse): Mogat2, 2-acylglycerol O-acyltransferase 2 (Q80W94; physiological direction left-to-right; experimental; PMID:12730219); Mogat1, 2-acylglycerol O-acyltransferase 1 (Q91ZV4; physiological direction left-to-right; curator inference; PMID:12621063)
- Bos taurus (Bovine): MOGAT1, 2-acylglycerol O-acyltransferase 1 (Q70VZ7; physiological direction left-to-right; by similarity)
- Homo sapiens (Human): MOGAT2, 2-acylglycerol O-acyltransferase 2 (Q3SYC2; physiological direction left-to-right; curator inference; PMID:12621063); MOGAT1, 2-acylglycerol O-acyltransferase 1 (Q96PD6; physiological direction left-to-right; by similarity)

Literature: PMID:12730219
